Reaction catalysed:
- (-)-cyclopenine = viridicatin + methyl isocyanate + H(+)
Rhea reactions: (-)-cyclopenine = viridicatin + methyl isocyanate + H(+) (RHEA:73415); (-)-4'-methoxycyclopenine = 4'-methoxyviridicatin + methyl isocyanate + H(+) (RHEA:74463)
Cofactors recorded on its proteins: Zn(2+) (1)
Pathways recorded on its proteins:
- Secondary metabolite biosynthesis (1)
- Alkaloid biosynthesis (1)
- Mycotoxin biosynthesis (1)

Swiss-Prot proteins (1 in 1 organisms):
- Aspergillus nidulans (strain FGSC A4 / ATCC 38163 / CBS 112.46 / NRRL 194 / M139) (Emericella nidulans): asqI (C8VJQ3)

This is EC 4.1.99.27, cyclopenase.
Class: Lyases (EC 4.-.-.-) > Carbon-carbon lyases (EC 4.1.-.-) > Other carbon-carbon lyases (EC 4.1.99.-)
Comments:
- This fungal enzyme catalyzes a key reaction in the biosynthesis of quinolone compounds, converting the benzodiazepine structure into a quinolone structure.
- The enzyme is also active with (-)-4'-methoxycyclopenine.
